Pathway figure: Neuroadaptations and TGFB Signaling: Emerging role in models of neuropsychiatric disorders
Paper: Neuroadaptations and TGF-β Signaling: Emerging role in models of neuropsychiatric disorders. Swarup Mitra, et al. Mol Psychiatry. ;27(1):296-306. PMC8671568, F1
Automatic matches of the figure's words to Homo sapiens gene names (unchecked): SMAD5, SMAD1, RUNX2, SMURF1, RHOA, ACVR2A, EGR3, CTNNB1, GRIN2A, MEF2D, TGFBR1, CAP2, DBN1, BMP4, PMEPA1

Caption: The TGF-β family of proteins mediates brain region-specific divergent neuroadaptations involving dysregulated ubiquitin proteasomal system, abnormal chromatin remodeling, and altered transcriptional and synaptic mechanisms underlying cocaine-induced plasticity. At abstinent day 7 from extended access cocaine self-administration the canonical transcriptional activin A signaling is elevated in the nucleus accumbens that results in potentiated SMAD3 phosphorylation. Increased phosphorylation leads to altered SMAD3-mediated spine remodeling and transcriptional programs that is thought to be mediated through recruitment of chromatin remodeler BRG1. On the contrary, a similar abstinent time point following short access to cocaine potentiates the BMP pathway in the nucleus accumbens through increase in SMAD1/5 phosphorylation. An elevated SMAD1/5 level is attributed to reduced expression of its proteasomal regulator SMURF1 and increased expression of transcription factor RUNX2 that initiates unique transcriptional changes. At AD30 from cocaine self-administration, activin A non-canonical signaling is increased in the dorsal hippocampus where RAS-GRF1 is increased concomitant with increased levels of p-GluN2B and altered synaptic plasticity. Canonical activin A pathway via SMAD2 is elevated while BMP pathway intermediates SMAD1/5 is decreased in hippocampus of rodents treated with anti-depressants, environmental enrichment and electroconvulsive stimulation. This potentiated activin A signaling in the hippocampus leads to altered neurogenesis and transcriptional plasticity involving PMEPA1 and histone demethylase, JMJD3. Exposure to stress activates the BMP pathway through SMAD 1/5/9 that morphologically blocks neurogenesis. Abbreviations: TGF-β: Transforming growth factor β; SMAD: ((Caenorhabditis elegans SMA (“small” worm phenotype) and MAD family (“Mothers Against Decapentaplegic”)); BMPr: Bone morphogenetic protein receptor; Acvr2a: Activin receptor 2a; Acvr1a: Activin receptor 1a; RUNX2: Runt-related transcription factor 2; RhoA: Ras homology family member A; Ras GRF-1: Ras-specific guanine nucleotide-releasing factor 1; GluN2B: Glutamate [NMDA] receptor subunit epsilon-2; BRG1: Brahma-related gene-1; PMEPA1: Prostate Transmembrane Protein, Androgen Induced 1; JMJD3: Jumonji Domain Containing 3; BMP4: Bone morphogenetic protein 4.
